Automatic matches of the figure's words to Homo sapiens gene names (unchecked): GNB2, GNB1, PIK3R6, GNB5, PIK3R3, PIK3CD, PIK3CA, MCL1, EGFR, PIK3CB, GNB4, PIK3R4, PIK3CG, GNB3, PIK3R5

Caption: HCMV virion particles bind to the surface of peripheral blood monocytes and engage multiple cellular receptors leading to the simultaneous activation of several signalling pathways. The EGFR/PI(3)K signalling axis is a central component of the early HCMV-infected signalosome necessary for the upregulation of Mcl-1. Activation of other receptors, such as integrins, during viral entry can indirectly lead to cross activation of EGFR/PI(3)K pathway and/or directly to the upregulation of Mcl-1.
Paper: PI(3)K-Dependent Upregulation of Mcl-1 by Human Cytomegalovirus is Mediated by Epidermal Growth Factor Receptor and Inhibits Apoptosis in Short-Lived Monocytes. Gary Chan, et al. J Immunol. ;184(6):3213-3222. PMC3743441, Figure 8
Pathway figure: PI(3)K-Dependent Upregulation of Mcl-1 by Human Cytomegalovirus is Mediated by Epidermal Growth Factor Receptor and Inhibits Apoptosis in Short-Lived Monocytes
